Compound: ADP-glucose
KEGG compound C00498
Also called: ADP-alpha-D-glucose; Adenosine diphosphoglucose

[Properties]
  Formula: C16H25N5O15P2
  Exact mass: 589.0822
  Mol weight: 589.34

[Reactions]
  ATP + D-Glucose 1-phosphate <=> Diphosphate + ADP-glucose (R00948, EC 2.7.7.27)
  ADP-glucose + H2O <=> AMP + D-Glucose 1-phosphate (R00951, EC 3.6.1.21)
  ADP-glucose + Protein <=> ADP + alpha-D-Glucosyl-protein (R02420, EC 2.4.1.113)
  ADP-glucose + Amylose <=> ADP + Amylose (R02421, EC 2.4.1.21, 2.4.1.242)
  ADP-glucose + sn-Glycerol 3-phosphate <=> 2-(alpha-D-Glucosyl)-sn-glycerol 3-phosphate + ADP (R05328, EC 2.4.1.213)
  ADP + D-Glucose 1-phosphate <=> Orthophosphate + ADP-glucose (R08515, EC 2.7.7.36)
  ADP + Sucrose <=> ADP-glucose + D-Fructose (R08676, EC 2.4.1.13)
  ADP-glucose + D-Glucose <=> alpha,alpha-Trehalose + ADP (R08946, EC 2.4.1.245)
  ADP-glucose + D-Glycerate <=> 2-O-(alpha-D-Glucopyranosyl)-D-glycerate + ADP (R09665, EC 2.4.1.268)
  ADP-glucose + D-Glucose 1-phosphate <=> ADP + alpha-Maltose 1-phosphate (R11530, EC 2.4.1.342)
  ADP-glucose + D-Glucose 6-phosphate <=> ADP + alpha,alpha'-Trehalose 6-phosphate (R11783, EC 2.4.1.347)

[Pathways]
  Starch and sucrose metabolism (map00500)
  Amino sugar and nucleotide sugar metabolism (map00520)
  Metabolic pathways (map01100)
  Biosynthesis of secondary metabolites (map01110)
  Biosynthesis of nucleotide sugars (map01250)

[Modules]
  Trehalose biosynthesis, D-glucose-1P => trehalose (M00565)
  Glycogen biosynthesis, glucose-1P => glycogen/starch (M00854)

[Classification]
  Nucleotide sugars [br08020.html] > Monosaccharides vs nucleotides

[Comment]
  Same as: G11109

[Cross-references]
  PubChem: 3781
  ChEBI: 15751
  PDB-CCD: ADQ[PDBj]
  J-GLOBAL: J14.393F
